Calcineurin-Calmodulin-AKAP5 complex, beta-R2 variant
Organism: Homo sapiens
Complex Portal accession: CPX-1116
Also called: AKAP5:CALM1:PPP3CB:PPP3R; AKAP5:CALM2:PPP3CB:PPP3R2; AKAP5:CALM3:PPP3CB:PPP3R2; Calcineurin - AKAP79 complex; CN - AKAP5 complex, beta variant; PP2B - AKAP5 complex, beta variant
Assembly: Heterotetramer

Calcium-dependent, calmodulin-stimulated protein phosphatase calcineurin in complex with plasma-membrane anchor protein AKAP5. Calcineurin is important for cardiac development and pathophysiology, for nervous-system development and for some of the plastic changes in neurons that are believed to underlie learning and memory. AKAP5 recruits calcineurin to the vicinity of L-type Ca2+ channels for their activation by elevated Ca2+ entering the cell. AKAP5 balances the opposing effects of calcineurin and protein kinase A (PKA) (P17612) on neuronal voltage-gated L-type Ca2+ channels and coordinates the activities of calcineurin, PKA and PKC on a number of other channels and receptors. Despite its atypical PxIxIT calcineurin-recognition motif that confers stronger binding affinity by calcineurin than other substrates it allows for effective disengagement of calcineurin to couple channel activation with downstream signaling events. The calcineurin-AKAP5 complex has been shown to promote NFAT signaling.

Properties: Calcineurin is a heterodimer consisting of calcineurin A (PPP3CB) and calcineurin B (PPP3R2) subunits. Binding of AKAP5 occurs along beta-strand 14 of calcineurin A subunit.

Gene Ontology: protein serine/threonine phosphatase complex (GO:0008287); calmodulin-dependent protein phosphatase activity (GO:0033192); cytosol (GO:0005829); ion channel binding (GO:0044325); positive regulation of calcium ion import across plasma membrane (GO:1905665); positive regulation of calcineurin-NFAT signaling cascade (GO:0070886); protein serine/threonine phosphatase complex (GO:0008287)

Components:
1. iron(3+) (CHEBI:29034), 1 copy
2. zinc(2+) (CHEBI:29105), 1 copy
3. calcium(2+) (CHEBI:29108), 8 copies
4. PPP3CB (Serine/threonine-protein phosphatase 2B catalytic subunit beta isoform, UniProt P16298), 1 copy
5. AKAP5 (A-kinase anchor protein 5, UniProt P24588), 1 copy
6. PPP3R2 (Calcineurin subunit B type 2, UniProt Q96LZ3), 1 copy
7. one of CALM1 (Calmodulin-1, UniProt P0DP23), CALM2 (Calmodulin-2, UniProt P0DP24), CALM3 (Calmodulin-3, UniProt P0DP25), 1 copy

EC: 3.1.3.16
Rhea reactions: RHEA:47004, RHEA:20629
Evidence: biological system reconstruction evidence based on inference from background scientific knowledge used in manual assertion (ECO:0005547)
References: PMID 11015619